Eef1a2 (MGI:MGI:1096317)
Organism: Mus musculus
Type: Gene Ontology causal activity model

Annotated activities:
- Eef1a2 acts causally upstream of or within positive regulation of apoptotic process [direct assay: PMID 11724805]
- Eef1a2 acts causally upstream of or within translational elongation [direct assay: PMID 9588196]
- Eef1a2 has translation elongation factor activity [direct assay: PMID 9588196]
Other statements:
- Eef1a2 (located in cytoplasm (part of CNS neuron (sensu Vertebrata))) [direct assay: PMID 15013623]
- Eef1a2 (part of eukaryotic translation elongation factor 1 complex) [direct assay: PMID 9588196]